MNXR201350: reaction in the MetaNetX namespace

Reaction: reduced [NADPH--hemoprotein reductase] + 6-deoxocastasterone + O2 = oxidized [NADPH--hemoprotein reductase] + 6alpha-hydroxycastasterone + H2O
Not balanced or not checked.
Compounds:
- reduced [NADPH--hemoprotein reductase] (MNXM1090405; rheaG:11964)
- 6-deoxocastasterone (MNXM735210; chebi:20712), C28H50O4, charge 0, SMILES CC(C)[C@H](C)[C@@H](O)[C@H](O)[C@@H](C)[C@H]1CC[C@H]2[C@@H]3CC[C@H]4C[C@H](O)[C@H](O)C[C@]4(C)[C@H]3CC[C@]12C
- O2 (MNXM735438; chebi:15379), O2, charge 0, SMILES O=O
- oxidized [NADPH--hemoprotein reductase] (MNXM1090406; rheaG:11965)
- 6alpha-hydroxycastasterone (MNXM1372035; chebi:20760), C28H50O5, charge 0, SMILES CC(C)[C@H](C)[C@@H](O)[C@H](O)[C@@H](C)[C@H]1CC[C@H]2[C@@H]3C[C@H](O)[C@H]4C[C@H](O)[C@H](O)C[C@]4(C)[C@H]3CC[C@]12C
- H2O (WATER; mnx:WATER), H2O, charge 0, SMILES [H]O[H]

The same reaction in each source database:
- Rhea 69875: 6-deoxocastasterone + reduced [NADPH--hemoprotein reductase] + O2 = 6alpha-hydroxycastasterone + oxidized [NADPH--hemoprotein reductase] + H2O + H(+)
